MNXR196235: reaction in the MetaNetX namespace

Reaction: 3beta-hydroxy-9beta-pimara-7,15-diene-19,6beta-olide (MNXM1368803) = 9beta-pimara-7,15-dien-19-oate (MNXM2960)
Not balanced or not checked.

The same reaction in each source database:
- MetaCyc RXN-15399: (-)-9beta-pimara-7,15-dien-19-oate => 3beta-hydroxy-9beta-pimara-7,15-diene-19,6beta-olide
